Pathway figure: Conditional impairment of Coxiella burnetii by glucose-6P dehydrogenase activity
Paper: Conditional impairment of Coxiella burnetii by glucose-6P dehydrogenase activity. Savannah E Sanchez, et al. Pathog Dis. 2021 Aug;79(6):ftab034. PMC8292140, F5

Caption: Major components of central energy metabolism and NADPH regeneration in C. burnetii in comparison to other parasitic bacteria. Steps are indicated by black (canonical) or blue (C. burnetii) arrows. The broken blue line indicates a step for which the reaction mechanism in C. burnetii is uncertain. Red indicates reaction performed by G6PD and resulting NADPH in Cb+G6PD. NADPH from relevant reactions are highlighted in green. Intermediates related to major pathways are color coded: glycolysis/EMP and gluconeogenesis (black); ED pathway (green); PPP (orange); and TCA cycle (purple). Some intermediates relate to more than one pathway (dual coloring). Gray indicates components not related to a specific pathway. BCE indicates the bacterial cell envelope. oxPPP and non-oxPPP show separation between the two branches of the PPP. The reaction substrate(s) and product(s) for SdrA have not been determined. PntAB is coupled with the proton motive force. G6PD, glucose-6-phosphate dehydrogenase (zwf); 6PGD, 6-phosphogluconate dehydratase (edd); KDPG ald., 2-keto-3-deoxy-6-phosphogluconate aldolase (eda); PEPCK, phosphoenolpyruvate carboxykinase (pckA); PntAB, pyridine nucleotide transhydrogenase (pntA/pntB); IDH, isocitrate dehydrogenase (icd); and SdrA, short-chain dehydrogenase reductase A (sdrA). Boxes indicate reactions not directly related to the central metabolic network. PS, periplasmic space; IM, inner membrane; and CYT, cytoplasm.
